Proposed role of putative DREAM-like complexes in the nutrient-dependent life-cycle transitions of Chlamydomonas
Nitrogen-dependent coordination of cell cycle, quiescence and TAG accumulation in Chlamydomonas. Tomomi Takeuchi, et al. Biotechnol Biofuels. 2019;12:292. PMC6927116, Fig. 3

Proposed role of putative DREAM-like complexes in the nutrient-dependent life-cycle transitions of Chlamydomonas. Although the existence of DREAM-like (DP, RB, E2F and Myb-MuvB) complexes has not been confirmed for the algal lineage, the repression of genes related to the cell cycle and the cessation of growth and division with 1C (one copy) DNA content in the absence of N have been previously observed. Furthermore, some components of DREAM-like complexes are conserved in Chlamydomonas, including the RB pathway proteins (MAT3/RB, Cre06.g255450; E2F1, Cre01.g052300; DP1, Cre07.g323000), three CXC domain-containing proteins (CHT7, Cre11.g481800; CXC2, Cre08.g361400 and CXC3, Cre12.g550250; potential orthologs of mammalian LIN54, fly Mip120, worm lin-54, and Arabidopsis TCX5), and one Myb protein with three Myb-repeats (Myb3R, Cre12.g522400). The model of their hypothetical functions within the putative DREAM-like complexes in mediating the nutrient-dependent entry into and exit from quiescence (G0) is illustrated. The grey dotted lines are used to denote the hypothesized interactions. In line with the literature demonstrating their importance in the transcriptional regulation of cell cycle-dependent gene expression in other model organisms, the putative Chlamydomonas DREAM-like repressor complex is postulated to repress the genes associated with cell cycle progression during the post-mitotic or G1 phase prior to the passage of commitment point (CP) in response to N deprivation (N−), allowing the exit from active proliferation and entry into quiescence. Conversely, upon sensing the replenishment of N, the cells need to reinstate their capacity for energy capture and macromolecular synthesis. Once their metabolism is sufficiently restored to sustain further growth, the cell cycle-related genes are postulated to become activated by the dissociation of a DREAM-like repressor complex and or the formation of its activator counterpart, allowing the cells to fully exit from quiescence to reenter the cell division cycle. Although these complexes may also play a role in the progression of the cell division cycle itself, they are omitted from the model for the sake of simplicity. The plus and the minus signs next to the energy status represent energy sufficient and deficient states, respectively. Cell cycle-dependent steps are represented by black arrow heads, while the nutrient-dependent steps are represented by white arrow heads. N+: N-replete growth; N−: N deprivation; NR: N refeeding

Possible Drosophila melanogaster genes, matched automatically to the figure's text: nr, Myb, Cht7, Dp, rb, cp, Go
